# toll-like receptor 2
KEGG ortholog K10159
Symbol: TLR2, CD282

[Pathways]
- Phagosome (map04145)
- PI3K-Akt signaling pathway (map04151)
- Neutrophil extracellular trap formation (map04613)
- Toll-like receptor signaling pathway (map04620)
- Salmonella infection (map05132)
- Legionellosis (map05134)
- Leishmaniasis (map05140)
- Chagas disease (map05142)
- Malaria (map05144)
- Toxoplasmosis (map05145)
- Amoebiasis (map05146)
- Tuberculosis (map05152)
- Hepatitis B (map05161)
- Measles (map05162)
- Herpes simplex virus 1 infection (map05168)
- Epstein-Barr virus infection (map05169)
- Human immunodeficiency virus 1 infection (map05170)
- Coronavirus disease - COVID-19 (map05171)
- Proteoglycans in cancer (map05205)
- PD-L1 expression and PD-1 checkpoint pathway in cancer (map05235)
- Inflammatory bowel disease (map05321)
- Rheumatoid arthritis (map05323)
- Lipid and atherosclerosis (map05417)

[Diseases]
- Tuberculosis (H00342)
- Leprosy (H00344)

[Functional classification]
- KEGG Orthology (KO) > Brite Hierarchies > Protein families: genetic information processing > Membrane trafficking
- KEGG Orthology (KO) > Brite Hierarchies > Protein families: signaling and cellular processes > Exosome
- KEGG Orthology (KO) > Brite Hierarchies > Protein families: signaling and cellular processes > Pattern recognition receptors
- KEGG Orthology (KO) > Brite Hierarchies > Protein families: signaling and cellular processes > CD molecules
- KEGG Orthology (KO) > Brite Hierarchies > Protein families: signaling and cellular processes > Glycosaminoglycan binding proteins
- Membrane trafficking > Endocytosis > Phagocytosis > Toll-like receptors
- Exosome > Exosomal proteins > Exosomal proteins of breast milk
- Pattern recognition receptors > Membrane-bound pattern recognition receptors > Toll-like receptors
- CD molecules > Proteins
- Glycosaminoglycan binding proteins > Hyaluronan > Cell surface receptors

[Genes in model organisms]
- Homo sapiens (human): TLR2
- Mus musculus (house mouse): Tlr2
- Rattus norvegicus (rat): Tlr2
- Danio rerio (zebrafish): tlr2, tlr18

[References]
- Chaudhary PM et al. Cloning and characterization of two Toll/Interleukin-1 receptor-like genes TIL3 and TIL4: evidence for a multi-gene receptor family in humans. Blood 91:4020-7 (1998) PMID:9596645
- Kang JY et al. Recognition of lipopeptide patterns by Toll-like receptor 2-Toll-like receptor 6 heterodimer. Immunity 31:873-84 (2009) doi:10.1016/j.immuni.2009.09.018
